Latrophilin-2 (gene LPHN2, UniProt O95490, HMDBP07784, locus 1p31.1); also called CIRL-2, Calcium-independent alpha-latrotoxin receptor 2, Latrophilin homolog 1, Lectomedin-1

Organism: Homo sapiens
Location: Cell membrane; Multi-pass membrane protein
General function: Involved in transmembrane receptor activity
Specific function: Calcium-independent receptor of low affinity for alpha- latrotoxin, an excitatory neurotoxin present in black widow spider venom which triggers massive exocytosis from neurons and neuroendocrine cells. Receptor propably implicated in the regulation of exocytosis
Domains: 7tm_2 (PF00002), HRM (PF02793), DUF3497 (PF12003), Gal_Lectin (PF02140), GPS (PF01825), Latrophilin (PF02354), OLF (PF02191)

Associated metabolites:
Calcium

Gene Ontology:
Component: cell part; membrane
Function: binding; molecular transducer activity; signal transducer activity; carbohydrate binding; sugar binding; receptor activity; transmembrane receptor activity; g-protein coupled receptor activity
Process: signaling; signaling pathway; cell surface receptor linked signaling pathway; g-protein coupled receptor protein signaling pathway; neuropeptide signaling pathway

References:
PMID 19159218, PMID 16710414, PMID 9872452, PMID 10030676, PMID 10760572